T-box(Asn) regulon
Lactobacillus johnsonii NCC 533, RegPrecise 3

Biological process: Amino acid metabolism
Effector: Asn-tRNA
Regulator family: RF00230
Regulog: T-box(Asn) - Lactobacillaceae
Regulator type: RNA regulatory element
Size: 1 genes in 1 operons
Method: comparative genomics reconstruction; positions are relative to the first gene's start codon

Regulated operons:
Operon asnA
  Element: AAAAAGCAATGAAGA... at -302 (score 98.2)
  asnA (LJ0511): Aspartate--ammonia ligase (EC 6.3.1.1)
